# Propanoyl-CoA + 9 Malonyl-CoA + Acyl-carrier protein <=> 3,5,7,9,11,13,15,17,19-Nonaoxo-henicosanoyl-[acp] + 9 CO2 + 9 CoA
KEGG reaction R06644

[Equation]
Propanoyl-CoA + 9 Malonyl-CoA + Acyl-carrier protein <=> 3,5,7,9,11,13,15,17,19-Nonaoxo-henicosanoyl-[acp] + 9 CO2 + 9 CoA

[Compounds]
CoA (C00010, C21H36N7O16P3S)
CO2 (C00011, CO2)
Malonyl-CoA (C00083, C24H38N7O19P3S)
Propanoyl-CoA (C00100, C24H40N7O17P3S)
Acyl-carrier protein (C00229, HSR)
3,5,7,9,11,13,15,17,19-Nonaoxo-henicosanoyl-[acp] (C12355, C21H23O10SR)

[Substrate-product pairs]
CoA / Malonyl-CoA (RC00004)
CoA / Propanoyl-CoA (RC00004)
Acyl-carrier protein / 3,5,7,9,11,13,15,17,19-Nonaoxo-henicosanoyl-[acp] (RC00039)
Propanoyl-CoA / 3,5,7,9,11,13,15,17,19-Nonaoxo-henicosanoyl-[acp] (RC02728)
Malonyl-CoA / 3,5,7,9,11,13,15,17,19-Nonaoxo-henicosanoyl-[acp] (RC02931)
Malonyl-CoA / 3,5,7,9,11,13,15,17,19-Nonaoxo-henicosanoyl-[acp] (RC02932)

[Pathways]
Biosynthesis of type II polyketide backbone (map01056)
Biosynthesis of secondary metabolites (map01110)

[Enzymes]
(EC 2.3.1.-)

[Orthologs]
minimal PKS ketosynthase (KS/KS alpha) (actI1, oxyA, K05551)
minimal PKS chain-length factor (CLF/KS beta) (actI2, oxyB, K05552)
minimal PKS acyl carrier protein (actI3, oxyC, K05553)

[Comment]
minimal PKS, aknBCD dpsABCDG
